Organism: Homo sapiens

Regulation collected from pathway and interaction resources:
- JUN (Transcription factor Jun) induces transcription of [this gene product] [TransmiR; PMID 21245048, 21706050, 24295494]
- MITF (Microphthalmia-associated transcription factor) activates (majority of sources) or inhibits [this gene product] [TransmiR; PMID 19056895, 26236014]
- BANP (Protein BANP) represses transcription of [this gene product] [TransmiR; PMID 23876508]
- ESR1 (Estrogen receptor) induces transcription of [this gene product] [TransmiR; PMID 20388878]
- ETS1 (Protein C-ets-1) induces transcription of [this gene product] [TransmiR; PMID 21711453]
- F2 (Prothrombin) induces transcription of [this gene product] [TransmiR; PMID 19351827]
- FOSL1 (Fos-related antigen 1) induces transcription of [this gene product] [TransmiR; PMID 21868360]
- HMGA1 (High mobility group protein HMG-I/HMG-Y) induces transcription of [this gene product] [TransmiR; PMID 21656127]
- HOXB7 (Homeobox protein Hox-B7) induces transcription of [this gene product] [TransmiR; PMID 23400877]
- MYC (Myc proto-oncogene protein) represses transcription of [this gene product] [TransmiR; PMID 26817819]
- PBX2 (Pre-B-cell leukemia transcription factor 2) induces transcription of [this gene product] [TransmiR; PMID 23400877]
- PRDM1 (PR domain zinc finger protein 1) represses transcription of [this gene product] [TransmiR; PMID 26655851]
- PSMD9 (26S proteasome non-ATPase regulatory subunit 9) regulates transcription of [this gene product] [TransmiR; PMID 20203269]
- RBPJ (Recombining binding protein suppressor of hairless) represses transcription of [this gene product] [TransmiR; PMID 26236014]
- RELA (Transcription factor p65) induces transcription of [this gene product] [TransmiR; PMID 21245048]
- SNAI2 (Zinc finger protein SNAI2) induces transcription of [this gene product] [ExTRI, NTNU.Curated, TransmiR; PMID 23939688]
- SRSF1 (Serine/arginine-rich splicing factor 1) induces transcription of [this gene product] [TransmiR; PMID 20385090]
- TP53 (Cellular tumor antigen p53) represses transcription of [this gene product] [TransmiR; PMID 26886852]
- ZBTB16 (Zinc finger and BTB domain-containing protein 16) represses transcription of [this gene product] [TransmiR; PMID 18417445]

Target: hsa-miR-222-3p
Identifier: MIMAT0000279